Liver carboxylesterase 1 (CES1, UniProt P23141)

Organism: Homo sapiens
EC: 3.1.1.1, 3.1.1.56
Copies in the complex: 3

Function
Involved in the detoxification of xenobiotics and in the activation of ester and amide prodrugs. Hydrolyzes aromatic and aliphatic esters, but has no catalytic activity toward amides or a fatty acyl-CoA ester. Hydrolyzes the methyl ester group of cocaine to form benzoylecgonine. Catalyzes the transesterification of cocaine to form cocaethylene. Displays fatty acid ethyl ester synthase activity, catalyzing the ethyl esterification of oleic acid to ethyloleate.

Reactions catalysed
Irinotecan + Water => SN-38 + Carboxylate
Capecitabine + Water => 5'-Deoxy-5-fluorouridine + Meprobamate
Heroin + Water => 6-Acetylmorphine + Acetic acid
6-Acetylmorphine + Water => Morphine + Acetic acid
Mycophenolate mofetil + Water => Mycophenolic acid + N-(2-Hydroxyethyl)-morpholine
Mycophenolate mofetil => N-(2-Carboxymethyl)-morpholine + N-(2-Hydroxyethyl)-morpholine + N-(2-Hydroxyethyl)-morpholine N-oxide
Mycophenolate mofetil => N-(2-Hydroxyethyl)-morpholine
Mycophenolate mofetil => N-(2-Hydroxyethyl)-morpholine N-oxide
NPC + Water => SN-38 + Carboxylate
2-Oxoticlopidine => 2-Oxoticlopidine endo-thiol metabolite